Pathway: UMP biosynthesis via salvage pathway
Organism: Listeria monocytogenes serotype 4a (strain HCC23)

Class: Pyrimidine metabolism

Sub-pathway: UMP from uracil
Step 1 of 1: Uracil phosphoribosyltransferase, gene upp (LMHCC_0059), UniProt B8DBH1, EC 2.4.2.9
  UMP + diphosphate = 5-phospho-alpha-D-ribose 1-diphosphate + uracil [RHEA:13017]
  Cofactors: Mg(2+)
  Regulation: Allosterically activated by GTP.
  Function: Catalyzes the conversion of uracil and 5-phospho-alpha-D-ribose 1-diphosphate (PRPP) to UMP and diphosphate.
  Evidence for the pathway: by sequence model

Sub-pathway: UMP from uridine
Step 1 of 1: Uridine kinase, gene udk (LMHCC_1073), UniProt B8DE13, EC 2.7.1.48
  uridine + ATP = UMP + ADP + H(+) [RHEA:16825]
  cytidine + ATP = CMP + ADP + H(+) [RHEA:24674]
  Location: Cytoplasm
  Evidence for the pathway: by sequence model
